A KEGG ortholog group

## Reactions catalysed
* Squalene + H2O <=> Tetrahymanol (R02875)

## Pathways
* Sesquiterpenoid and triterpenoid biosynthesis (map00909)

The ortholog described above: tetrahymanol synthase
KEGG ortholog K26054
Symbol: THC1
EC: 4.2.1.123
